vav2 (ZFIN:ZDB-GENE-091204-420)
Organism: Danio rerio
Type: Gene Ontology causal activity model

Annotated activities:
- vav2 acts causally upstream of or within fin morphogenesis [mutant phenotype: PMID 24173565]